Equation: arsenite(in) + ATP + H2O = arsenite(out) + ADP + phosphate + H(+)
Left side:
- arsenite [arsenite(1−)] (inside): CHEBI:29242; formula AsH2O3, charge -1; SMILES [O-][As](O)O
- ATP [ATP(4−)]: CHEBI:30616; formula C10H12N5O13P3, charge -4; SMILES Nc1ncnc2c1ncn2[C@@H]1O[C@H](COP(=O)([O-])OP(=O)([O-])OP(=O)([O-])[O-])[C@@H](O)[C@H]1O
- H2O [water]: CHEBI:15377; formula H2O, charge 0; SMILES O
Right side:
- arsenite [arsenite(1−)] (outside): CHEBI:29242; formula AsH2O3, charge -1; SMILES [O-][As](O)O
- ADP [ADP(3−)]: CHEBI:456216; formula C10H12N5O10P2, charge -3; SMILES Nc1ncnc2c1ncn2[C@@H]1O[C@H](COP(=O)([O-])OP(=O)([O-])[O-])[C@@H](O)[C@H]1O
- phosphate [hydrogenphosphate]: CHEBI:43474; formula HO4P, charge -2; SMILES O=P([O-])([O-])O
- H(+) [hydron]: CHEBI:15378; formula H, charge 1; SMILES [H+]
Reaction SMILES (left to right): [O-][As](O)O.NC1=NC=NC2=C1N=CN2[C@@H]1O[C@H](COP(=O)([O-])OP(=O)([O-])OP(=O)([O-])[O-])[C@@H](O)[C@H]1O.[H]O[H]>>[O-][As](O)O.NC1=NC=NC2=C1N=CN2[C@@H]1O[C@H](COP(=O)([O-])OP(=O)([O-])[O-])[C@@H](O)[C@H]1O.O=P([O-])([O-])O.[H+]
Status: approved, transport across a membrane, chemically balanced.

Enzymes curated in Swiss-Prot (11 proteins, 9 organisms):
- Acidiphilium multivorum (strain DSM 11245 / JCM 8867 / NBRC 100883 / AIU 301): arsA (O50593)
- Aquifex aeolicus (strain VF5): arsA2 (O66674); arsA1 (O66908)
- Chlorobaculum tepidum (strain ATCC 49652 / DSM 12025 / NBRC 103806 / TLS) (Chlorobium tepidum): CT1945 (Q46366)
- Escherichia coli: arsA (P08690); arsA (P52145)
- Halobacterium salinarum (strain ATCC 700922 / JCM 11081 / NRC-1) (Halobacterium halobium): arsA (O52027)
- Methanocaldococcus jannaschii (strain ATCC 43067 / DSM 2661 / JAL-1 / JCM 10045 / NBRC 100440) (Methanococcus jannaschii): MJ1142 (Q58542)
- Methanothermobacter thermautotrophicus (strain ATCC 29096 / DSM 1053 / JCM 10044 / NBRC 100330 / Delta H) (Methanobacterium thermoautotrophicum): MTH_1511 (O27555)
- Prosthecochloris vibrioformis (Chlorobium vibrioforme): (Q46465)
- Synechocystis sp. (strain ATCC 27184 / PCC 6803 / Kazusa): sll0086 (Q55794)

Literature: PMID:10970874, PMID:1703401, PMID:10089335

Enzyme classification: EC 7.3.2.7, arsenite-transporting ATPase
Gene Ontology function: GO:0015446 ATPase-coupled arsenite transmembrane transporter activity
Cross-references: MetaCyc 3.6.3.16-RXN
Rhea entry RHEA:11348.
